# Dpysl5 (dihydropyrimidinase-like 5)

Organism: Mus musculus
Source: PhosphoSitePlus regulatory sites

Modified sites with a known effect (3):
- T509 phosphorylation: PGKKEMGtPLADTPT | function: phosphorylation | note: S522A KI mice | PMID 29758318
- T514 phosphorylation: MGTPLADtPTRPVTR | function: phosphorylation | note: S522A KI mice | PMID 29758318
- S534 phosphorylation: DLHESSFsLSGSQID | function: phosphorylation | note: S522A KI mice | PMID 29758318

UniProt: Q9EQF6
